Organism: Homo sapiens
Source: TCDB, family

Members (6):
ARLN, MRLN, NNAT, PLN, SLN, STRIT1

Category: Phospholamban (Ca2+-channel and Ca2+-ATPase Regulator) (PLB)